Organism: Homo sapiens

Regulation collected from pathway and interaction resources:
1. AR (Androgen receptor) regulates transcription of [this gene product] [HTRIdb; PMID 20610535]
2. E2F4 (Transcription factor E2F4) regulates transcription of [this gene product] [HTRIdb; PMID 17531812]
3. SOX2 (Transcription factor SOX-2) induces transcription of [this gene product] [Pavlidis2021; PMID 25825708]

Intercellular roles and location: intracellular

Target: SOX21
Identifier: Q9Y651
Protein name: Transcription factor SOX-21